Serine/threonine-protein kinase 25 (gene STK25, UniProt Q3SWY6, BMDBP00510)

Organism: Bos taurus
Type: enzyme
EC: 2.7.11.1
General function: Involved in ATP binding
Specific function: Oxidant stress-activated serine/threonine kinase that may play a role in the response to environmental stress. Targets to the Golgi apparatus where it appears to regulate protein transport events, cell adhesion, and polarity complexes important for cell migration (By similarity).

Associated metabolites
Magnesium